CDH3
Organism: Homo sapiens
Protein name: Cadherin-3

Receptors in cell-cell communication lists:
1. CDH3 (Cadherin-3): listed by CellChatDB v2, CellPhoneDB v5, ConnectomeDB2025, NicheNet v1, NicheNet v2; CDH signalling; cell-cell contact; KEGG: hsa04514; Adhesion by Cadherin; adhesion-adhesion; PMID 28045038
2. IGF1R (Insulin-like growth factor 1 receptor): listed by NicheNet v1; predicted